Possible Homo sapiens genes, matched automatically to the figure's text: CXCL1, CXCL2, CDK7, CDK8, CDK9, CDK6, CDKL2, CDK1, CDK19, CDK5, CXCL13, CDK2, CDK3, CDK4, CDK15, ATF2, CREM, CREB3L4, ATF1, CDK20, CDKL4, CDK11B, PF4, CD19, AKT3, AKT1, AKT2, MFAP1, CXCL3, CXCL8, CXCL10, CXCL9, PRKAB2, ACTB, ACTC1, ACTG1, ACTG2, CXCL5, CXCL12, CXCL14, CREB3, CREB1, MAPK13, MAPK12, MDM2, MAP2K1, CREB3L2, CREB3L3, CDKL3, CDK16, CDK17, CDK18, CDK12, CDK14, MAPK3, CDKL5, CDK11A, CDK10, CDK13, CDKL1, YWHAQ, ACTA1, ACTA2, PRKCQ, PRKCZ, PKN1, PTEN, RAF1, PRKAG2, PRKAG3, PRKAA1, PRKAA2, PRKAB1, PRKAG1, BAD, BCR, CCND1, MAPK8, MAPK11, MAPK9, MAPK10, PI3, BMX, PTK2, FOXO6, FOXO1, FOXO3, CREB3L1, CREB5, THEM4, EBP, NOS3, MAPK1, PHLPP1, RPTOR, RBL2, RXRA, SOS1, SOS2, TSC2, FOXO4, NMUR1, GYS1, GYS2, TRAP1, HSP90AB1, HSP90B1, PCK2, EIF4E2, PRKD3, PRKCA, PRKCB, PRKCD, PPBP, CXCL6, CXCL11, MAPK14, NR4A1, TP53, IKBKG, JAK1, CHUK, IKBKB, MAP2K2, MTOR, PRKCE, PRKCG, PRKCH, MYC, TYK2, PRKCI, SYK, JAK3, JAK2

Caption: The PI3K-AKT pathway from the KEGG mapper showing several upregulated proteins indicated in the pink based on the two fold change in the protein expression between LNCaP-95 androgen resistant and wildtype LNCaP prostate cancer cells (A). Immunohistochemistry showing overexpression of pAKT in castration resistant LNCaP xenograft tumors when compared to the LNCaP hormonal dependent tumors from the normal animal (B) and in LAPC4 xenograft and castration resistant LAPC4 xenograft model (C).
Paper: Proteomics analyses of prostate cancer cells reveals cellular pathways associated with androgen resistance. Naseruddin Höti, et al. Proteomics. ;17(6):10.1002/pmic.201600228. PMC5516940, F3a
Pathway figure: Proteomics analyses of prostate cancer cells reveals cellular pathways associated with androgen resistance
